# Alkannin
Type: chemical
Organism: Homo sapiens
Identifier: CHEBI:2578

Targets:
- Alkannin (chemical) down-regulates the activity of PK (protein family) by chemical inhibition. PMID 21516121
- Alkannin (chemical) down-regulates the activity of PKM by chemical inhibition. PMID 21516121